# chromatin modification-related protein VID21
KEGG ortholog K11397
Symbol: EAF1, VID21

## Functional classification
  KEGG Orthology (KO) > Brite Hierarchies > Protein families: genetic information processing > Chromosome and associated proteins
  Chromosome and associated proteins > Eukaryotic type > Histone modification proteins > HAT complexes > NuA4 complex

## Genes in model organisms
  Saccharomyces cerevisiae (budding yeast): EAF1
  Schizosaccharomyces pombe (fission yeast): vid21

## References
  Auger A et al. Eaf1 is the platform for NuA4 molecular assembly that evolutionarily links chromatin acetylation to ATP-dependent exchange of histone H2A variants. Mol Cell Biol 28:2257-70 (2008) PMID:18212047
  Kobor MS et al. A protein complex containing the conserved Swi2/Snf2-related ATPase Swr1p deposits histone variant H2A.Z into euchromatin. PLoS Biol 2:E131 (2004) PMID:15045029
